MNXR165026: reaction in the MetaNetX namespace

Reaction: a [glutathione-S-transferase]-L-cysteine + glutathione + Acceptor = a [glutathione-S-transferase]-(glutathion-S-yl)-L-cysteine + a reduced two electron carrier
Not balanced or not checked.
Compounds:
- a [glutathione-S-transferase]-L-cysteine (MNXM1089735; metacycM:GST-L-cysteine), C3H5NOS*2, charge 0, SMILES [*]N[C@@H](CS)C([*])=O
- glutathione (MNXM490899; chebi:57925), C10H16N3O6S, charge -1, SMILES [NH3+][C@@H](CCC(=O)N[C@@H](CS)C(=O)NCC(=O)[O-])C(=O)[O-]
- Acceptor (MNXM8975; keggC:C00028)
- a [glutathione-S-transferase]-(glutathion-S-yl)-L-cysteine (MNXM1089736; metacycM:GST-S-glutathione), C13H19N4O7S2*2, charge -1, SMILES [*]N[C@@H](CSSC[C@H](NC(=O)CC[C@H]([NH3+])C(=O)[O-])C(=O)NCC(=O)[O-])C([*])=O
- a reduced two electron carrier (MNXM36; metacycM:Donor-H2), H4*, charge 0, SMILES [H][*]([H])([H])[H]

The same reaction in each source database:
- MetaCyc RXN-20697: a [glutathione-S-transferase]-L-cysteine + glutathione + an oxidized electron carrier => a [glutathione-S-transferase]-(glutathion-S-yl)-L-cysteine + a reduced two electron carrier
